RHEA:66408: glycochenodeoxycholate(in) + glutathione(in) + ATP + H2O = glycochenodeoxycholate(out) + glutathione(out) + ADP + phosphate + H(+)

Left side:
- glycochenodeoxycholate (inside): CHEBI:36252; formula C26H42NO5, charge -1; SMILES C[C@H](CCC(=O)NCC(=O)[O-])[C@H]1CC[C@H]2[C@@H]3[C@H](O)C[C@@H]4C[C@H](O)CC[C@]4(C)[C@H]3CC[C@]12C
- glutathione [glutathionate(1−)] (inside): CHEBI:57925; formula C10H16N3O6S, charge -1; SMILES [NH3+][C@@H](CCC(=O)N[C@@H](CS)C(=O)NCC(=O)[O-])C(=O)[O-]
- ATP [ATP(4−)]: CHEBI:30616; formula C10H12N5O13P3, charge -4; SMILES Nc1ncnc2c1ncn2[C@@H]1O[C@H](COP(=O)([O-])OP(=O)([O-])OP(=O)([O-])[O-])[C@@H](O)[C@H]1O
- H2O [water]: CHEBI:15377; formula H2O, charge 0; SMILES O
Right side:
- glycochenodeoxycholate (outside): CHEBI:36252; formula C26H42NO5, charge -1; SMILES C[C@H](CCC(=O)NCC(=O)[O-])[C@H]1CC[C@H]2[C@@H]3[C@H](O)C[C@@H]4C[C@H](O)CC[C@]4(C)[C@H]3CC[C@]12C
- glutathione [glutathionate(1−)] (outside): CHEBI:57925; formula C10H16N3O6S, charge -1; SMILES [NH3+][C@@H](CCC(=O)N[C@@H](CS)C(=O)NCC(=O)[O-])C(=O)[O-]
- ADP [ADP(3−)]: CHEBI:456216; formula C10H12N5O10P2, charge -3; SMILES Nc1ncnc2c1ncn2[C@@H]1O[C@H](COP(=O)([O-])OP(=O)([O-])[O-])[C@@H](O)[C@H]1O
- phosphate [hydrogenphosphate]: CHEBI:43474; formula HO4P, charge -2; SMILES O=P([O-])([O-])O
- H(+) [hydron]: CHEBI:15378; formula H, charge 1; SMILES [H+]
Reaction SMILES (left to right): [H][C@@]12C[C@H](O)CC[C@]1(C)[C@@]1([H])CC[C@@]3(C)[C@@]([H])(CC[C@]3([H])[C@H](C)CCC(=O)NCC(=O)[O-])[C@]1([H])[C@H](O)C2.[NH3+][C@@H](CCC(=O)N[C@@H](CS)C(=O)NCC(=O)[O-])C(=O)[O-].NC1=NC=NC2=C1N=CN2[C@@H]1O[C@H](COP(=O)([O-])OP(=O)([O-])OP(=O)([O-])[O-])[C@@H](O)[C@H]1O.[H]O[H]>>[H][C@@]12C[C@H](O)CC[C@]1(C)[C@@]1([H])CC[C@@]3(C)[C@@]([H])(CC[C@]3([H])[C@H](C)CCC(=O)NCC(=O)[O-])[C@]1([H])[C@H](O)C2.[NH3+][C@@H](CCC(=O)N[C@@H](CS)C(=O)NCC(=O)[O-])C(=O)[O-].NC1=NC=NC2=C1N=CN2[C@@H]1O[C@H](COP(=O)([O-])OP(=O)([O-])[O-])[C@@H](O)[C@H]1O.O=P([O-])([O-])O.[H+]
Status: approved, transport across a membrane, chemically balanced.

Enzymes curated in Swiss-Prot (4 proteins, 4 organisms):
- Homo sapiens (Human): ABCC4, ATP-binding cassette sub-family C member 4 (O15439; physiological direction left-to-right; experimental; PMID:16282361)
- Bos taurus (Bovine): ABCC4, ATP-binding cassette sub-family C member 4 (A0AAA9T569; by similarity)
- Mus musculus (Mouse): Abcc4, ATP-binding cassette sub-family C member 4 (E9Q236; physiological direction left-to-right; by similarity)
- Rattus norvegicus (Rat): Abcc4, ATP-binding cassette subfamily C member 4 (F1M3J4; physiological direction left-to-right; by similarity)

Literature: PMID:16282361
